CAMBIUM
Arabidopsis thaliana, PlantGSEA

PO:0005597 cambium

Collection: other

Genes (15):
AGO4, AT5G57130, SEN1, AHP3, HB-8, PXY, RTE1, ACA8, MOL1, HCA2, RUL1, ABA2, WOX4, SUB, EEL
